Pathway figure: Molecular mechanisms underlying the neuroprotective effect of IGFBP-6 via IGF-1R-dependent signaling
Paper: Insulin-like growth factor binding protein-6 released from human mesenchymal stem cells confers neuronal protection through IGF-1R-mediated signaling. Hyo-Jin Jeon, et al. Int J Mol Med. 2017 Dec;40(6):1860-1868. PMC5716453, F6
Text mining of the figure suggests these Homo sapiens genes: IGFBP6, IGF2, IGF1, IGF1R, BAX

Caption: Diagram of the molecular mechanisms underlying the neuroprotective effect of IGFBP-6 via IGF-1R-dependent signaling. IGFBP-6 released from hMSCs prevented neuronal death induced by oxidative stress via the IGF-1R-mediated activation of Akt. IGFBP-6 inhibited the translocation of Bax to the mitochondria via the activation of PI3K/Akt, suggesting a potential role of IGFBP-6 in neuroprotection against oxidative stress through the IGF-1R pathway. hMSC, human mesenchymal stem cell; IGF-1R, insulin-like growth factor-1 receptor; IGFBP-6 Ab, insulin-like growth factor binding protein-6 antibody; Bax, B-cell lymphoma 2-like protein 4; PI3K, phosphoinositide 3-kinase; PPP, picropodophyllin.
